Sphingolipid metabolism
Signed pathway graph from Reactome. Organism: Homo sapiens.
Genes (17): ACER1, ACER2, ACER3, CERT1, CSNK1G2, DEGS1, DEGS2, KDSR, OSBP, PLPP1, PPM1L, PRKD1, SGMS1, SGMS2, SGPL1, SPHK1, VAPA

H+ activates or gives rise to (+) ceramides; NAD+; H2O; phytoceramides; TPN; Sphinganine
O2 activates or gives rise to (+) ceramides; NAD+; H2O; TPN; phytoceramides
ATP activates or gives rise to (+) COL4A3BP; Sphinganine 1-phosphate; ADP; Sphingosine 1-phosphate
TPNH activates or gives rise to (+) H2O; phytoceramides; TPN; Sphinganine
L-Serine activates or gives rise to (+) CoA; 3-Dehydrosphinganine; CO2
NADH activates or gives rise to (+) ceramides; NAD+; H2O
Palmitoyl-CoA activates or gives rise to (+) CoA; 3-Dehydrosphinganine; CO2
3-Dehydrosphinganine activates or gives rise to (+) TPN; Sphinganine
Lecithin activates or gives rise to (+) sphingomyelins; diacylglycerols
SGPL1:pyridoxal phosphate activates or gives rise to (+) Hexadecanal; phosphoethanolamine
SGPP activates or gives rise to (+) phosphate; Sphinganine
SPHK activates or gives rise to (+) Sphinganine 1-phosphate; Sphingosine 1-phosphate
Stearyl-CoA activates or gives rise to (+) dihydroceramides; CoA
ACER1 activates or gives rise to (+) Stearate
ACER2 activates or gives rise to (+) Sphingoid
CSNK1G2 activates or gives rise to (+) ADP
DEGS1 activates or gives rise to (+) H2O
DEGS2 activates or gives rise to (+) phytoceramides
KDSR activates or gives rise to (+) Sphinganine
LASS proteins activates or gives rise to (+) CoA
OSBP activates or gives rise to (+) ceramides
PPAP2 activates or gives rise to (+) phosphate
PPAP2A activates or gives rise to (+) phosphate
SGMS1 activates or gives rise to (+) diacylglycerols
SGMS2 activates or gives rise to (+) sphingomyelins
UniProt:Q15139 PRKD1 activates or gives rise to (+) ADP
UniProt:Q9NUN7 ACER3 activates or gives rise to (+) phytosphingosine
H2O activates or gives rise to (+) CERT:PPM1L:VAPA/B trimer; Sphingoid; Stearate; phytosphingosine; phosphate; Sphinganine
dihydroceramides activates or gives rise to (+) ceramides; NAD+; H2O; TPN; phytoceramides
phytoceramides activates or gives rise to (+) Stearate; phytosphingosine
ceramides activates or gives rise to (+) Stearate; Sphingoid; sphingomyelins; diacylglycerols; ceramide:CERT:PPM1L:VAPA/B trimer
Sphinganine activates or gives rise to (+) ADP; Sphinganine 1-phosphate; dihydroceramides; CoA
Sphinganine 1-phosphate activates or gives rise to (+) phosphoethanolamine; Hexadecanal; phosphate; Sphinganine
Sphingosine 1-phosphate activates or gives rise to (+) trans-hexadec-2-enal; phosphoethanolamine; Sphingoid; phosphate
Sphingoid activates or gives rise to (+) ADP; Sphingosine 1-phosphate
COL4A3BP is released or formed from CERT:PPM1L:VAPA/B trimer
COL4A3BP activates or gives rise to (+) COL4A3BP; ADP
ceramide:CERT:PPM1L:VAPA/B trimer activates or gives rise to (+) CERT:PPM1L:VAPA/B trimer; ceramides
CERT:PPM1L:VAPA/B trimer activates or gives rise to (+) ceramide:CERT:PPM1L:VAPA/B trimer
PPM1L:VAPA/B dimer is a complex of CERT:PPM1L:VAPA/B trimer
multiphospho-CERT:PPM1L:VAPA/B trimer is a complex of COL4A3BP, PPM1L:VAPA/B dimer
multiphospho-CERT:PPM1L:VAPA/B trimer activates or gives rise to (+) phosphate; CERT:PPM1L:VAPA/B trimer